EC 5.4.3.5: D-ornithine 4,5-aminomutase (BRENDA) (part 1 of 2)
Reaction: D-ornithine = (2R,4S)-2,4-diaminopentanoate
Class: Isomerases > Intramolecular transferases > Transferring amino groups
Synonyms: 4,5-OAM, adenosylcobalamin-dependent ornithine 4,5-aminomutase, Aminomutase, D-ornithine 4,5-, D-ornithine aminomutase, OAM, oraE, oraS, ornithine 4,5-aminomutase, ornithine aminomutase
BRENDA pathways: ornithine metabolism
MetaCyc pathways: L-arginine degradation XIV (oxidative Stickland reaction)

Protein in Acetoanaerobium sticklandii: studied in [Somack 1973, Chen 2001, Chen 2004, Tseng 2007, Maity 2014, Pang 2012]; strain ATCC 12662 [Wolthers 2008]; strain DSM 619 [Fonknechten 2009]; oraE (E3PY95), oraS (E3PY96) [Wolthers 2010]; oraE (E3PY95), oraS (E3PY96) (oraE (E3PY95): beta-subunit; oraS (E3PY96): alpha-subunit) [Makins 2013, Makins 2012]; oraE (E3PY95), oraS (E3PY96) (subunits beta and alpha) [Makins 2014, Makins 2017, Menon 2015, Menon 2014]; oraE (E3PY95), oraS (E3PY96) (subunits beta and alpha; i.e. Clostridium sticklandii) [Pang 2014]
Reaction and mechanism in Acetoanaerobium sticklandii: D-ornithine = (2R,4S)-2,4-diaminopentanoate (mechanism, overview, a gradual weakening of the electrostatic energy between the protein and the ribose leads to a progressive increase in the activation energy barrier for adenosylcobalamin Co-C bond homolysis, key role for the conserved polar glutamate residue in controlling the initial generation of radical species) [Makins 2013]; D-ornithine = (2R,4S)-2,4-diaminopentanoate (mechanism, overview, a gradual weakening of the electrostatic energy between the protein and the ribose leads to a progressive increase in the activation energy barrier for adenosylcobalamin Co?C bond homolysis, key role for the conserved polar glutamate residue in controlling the initial generation of radical species) [Makins 2013]; D-ornithine = (2R,4S)-2,4-diaminopentanoate (radical-based catalysis that is initiated and propagated by the enzyme's adenosylcobalamin and pyridoxal 5'-phosphate cofactors. Following transaldimination, the Co-C bond of adenosylcobalamin undergoes homolytic rupture, generating a highly reactive carbon-centered 5'-deoxyadenosyl radical and cob(II)alamin. The 5'-deoxyadenosyl radical abstracts the C4 hydrogen atom from the D-ornithinyl-pyridoxal 5'-phosphate aldimine producing a substrate radical, which undergoes internal addition to the imine N to form an aziridylcarbinyl-pyridoxal 5'-phosphate radical adduct. Ring opening leads to formation of a product-like radical intermediate 3, which reabstracts a hydrogen atom from 5'-deoxyadenosine. Adenosylcobalamin is reformed with geminate recombination between the 5'-deoxyadenosyl radical and cob(II)alamin. Release of product from pyridoxal 5'-phosphate completes the catalytic cycle) [Makins 2012]; D-ornithine = (2R,4S)-2,4-diaminopentanoate (radical-based catalysis that is initiated and propagated by the enzyme's adenosylcobalamin and pyridoxal 5'-phosphate cofactors. Following transaldimination, the Co-C bond of adenosylcobalamin undergoes homolytic rupture, generating a highly reactive carbon-centered 5'-deoxyadenosyl radical and cob(II)alamin. The 5'-deoxyadenosyl radical abstracts the C4 hydrogen atom from the D-ornithinylpyridoxal 5'-phosphate aldimine producing a substrate radical, which undergoes internal addition to the imine N to form an aziridylcarbinyl-pyridoxal 5'-phosphate radical adduct. Ring opening leads to formation of a product-like radical intermediate 3, which reabstracts a hydrogen atom from 5'-deoxyadenosine. Adenosylcobalamin is reformed with geminate recombination between the 5'-deoxyadenosyl radical and cob(II)alamin. Release of product from pyridoxal 5'-phosphate completes the catalytic cycle) [Makins 2012]
Reaction and mechanism in Acetoanaerobium sticklandii: D-ornithine = (2R,4S)-2,4-diaminopentanoate (catalytic mechanism, overview) [Maity 2014]; D-ornithine = (2R,4S)-2,4-diaminopentanoate (radical-based catalysis mechanism, closed, active enzyme form modeling, overview) [Pang 2012]; D-ornithine = (2R,4S)-2,4-diaminopentanoate (catalytic mechanism, detailed overview. The substrate forms a covalent Schiff base linkage with the imine nitrogen of the pyridoxal 5'-phosphate cofactor. In particular, Tyr187 forms a Pi-stacking interaction with the pyridine ring of pyridoxal 5'-phosphate, the guanidinium side chain of Arg297 forms a salt bridge with the alpha-carboxylate group of the substrate, and residues His225, His182, Asn226, Glu81, and Ser162 provide additional hydrogen bonding interactions with the substrate and cofactor) [Makins 2014]; D-ornithine = (2R,4S)-2,4-diaminopentanoate (catalytic mechanism of ornithine 4,5-aminomutase. Substrate binding results in formation of a Schiff base between the terminal amino group of the substrate and the imine nitrogen of the PLP cofactor. Subsequent homolysis of the Co-C bond generates cob(II)alamin and the highly reactive 5'-deoxyadenosyl radical, which abstracts a hydrogen atom from the C4 of the substrate. The substrate radical intermediate then rearranges to the product-like radical intermediate via a proposed cyclic intermediate. Re-abstraction of a hydrogen atom from 5'-deoxyadenosine regenerates the 5'-deoxyadenosyl radical. Product release and recombination between cob(II)alamin and the 5'-deoxyadenosyl radical completes the catalytic cycle) [Makins 2017]; D-ornithine = (2R,4S)-2,4-diaminopentanoate (the proposed catalytic cycle of OAM starts with substrate binding, which triggers homolytic rupture of the Co-C bond to generate cob(II)alamin and the transient 5'-deoxyadenosyl radical (AdoCH2C), which subsequently abstracts a hydrogen atom from the pyridoxal 5'-phosphate-bound substrate. This results in a pyridoxal 5'-phosphate-bound substrate radical (CYC-1) that isomerises to form a pyridoxal 5'-phosphate-bound product radical (CYC+1) via a cyclic aziridinylcarbinyl intermediate (CYC). Re-abstraction of the hydrogen atom from 5'-deoxyadenosine (AdoCH3) by CYC+1 produces AdoCH2C, which recombines with cob(II)alamin to regenerate the 5'-deoxyadenosylcobalamin Co-C bond) [Pang 2014]
Natural substrates and products in Acetoanaerobium sticklandii: D-Orn -> ? (enzyme of ornithine fermentation) [Somack 1973]; D-ornithine <=> (2R,4S)-2,4-diaminopentanoate (second step in the oxidation pathway of L-ornithine) [Chen 2001]; D-ornithine <=> (2R,4S)-2,4-diaminopentanoate [Fonknechten 2009, Maity 2014, Makins 2014, Makins 2017, Pang 2014, Menon 2014]; D-ornithine -> (2R,4S)-2,4-diaminopentanoate [Wolthers 2010, Makins 2013, Makins 2012, Pang 2012]; subunit OraS of the enzyme is capable of forming a complex with recombinant enzyme (KamDE) containing only E1 of lysine 5,6-aminomutase, EC 5.4.3.4, and restores its allosteric regulation by ATP [Maity 2014]
Substrates and products in Acetoanaerobium sticklandii: D-Orn -> L(4S)-2,4-Diaminopentanoate (r) [Somack 1973]; D-ornithine <=> (2R,4S)-2,4-diaminopentanoate [Chen 2001, Menon 2015]; D-ornithine -> (2R,4S)-2,4-diaminopentanoate [Wolthers 2008]; D-ornithine -> (2R,4S)-2,4-diaminopentanoate (binding of substrate to the enzyme leads to the formation of an electrostatic interaction between a conserved glutamate side chain and the adenosyl ribose of the adenosylcobalamin cofactor. Residue Glu338 is involved in adenosylcobalamin Co-C bond labilization and catalysis) [Makins 2013]; D-ornithine -> (2R,4S)-2,4-diaminopentanoate (the 1,2-amino shift performed by the enzyme is considered energetically challenging as it involves breakage of chemically inert C-H and C-N bonds. OAM overcomes this thermodynamic barrier with radical-based catalysis that is initiated and propagated by the enzyme's adenosylcobalamin and pyridoxal 5'-phosphate cofactors, conformational change upon substrate binding, overview) [Makins 2012]; D-ornithine -> (2R,4S)-2,4-diaminopentanoate (the 1,2-amino shift performed by the enzyme is considered energetically challenging as it involves breakage of chemically inert CH and CN bonds. OAM overcomes this thermodynamic barrier with radical-based catalysis that is initiated and propagated by the enzyme's adenosylcobalamin and pyridoxal 5'-phosphate cofactors, conformational change upon substrate binding, overview) [Makins 2012]; D-ornithine <=> (2R,4S)-2,4-diaminopentanoate (the enzyme is highly specific for D-ornithine as a substrate, substrate binding structure, overview) [Maity 2014]; DL-ornithine <=> (2R,4S)-2,4-diaminopentanoate [Makins 2014]; adenosylcobalamin-dependent ornithine 4,5-aminomutase from Clostridium sticklandii utilizes pyridoxal 5'-phosphate to interconvert D-ornithine to 2,4-diaminopentanoate via a multistep mechanism that involves two hydrogen transfer steps. Important role of enzyme residue tyrosine 187, which lies planar to the pyridoxal 5'-phosphate pyridine ring. Coupled enzyme assay of ornithine 4,5-aminomutase with 2,4-diaminopentanoate dehydrogenase with DL-ornithine and DL-ornithine-3,3,4,4,5,5-d6 as substrates [Makins 2014]; enzyme OAM is highly specific for D-ornithine, which forms non-covalent interactions with R297 and E81 through its alpha-amine and alpha-carboxylate groups. Neither wild type enzyme OAM nor any of the R297 or E81 variants are active towards the larger substrate [Makins 2017]; cobalamin-dependent enzymes enhance the rate of C-Co bond cleavage by up to 1012-fold to generate cob(II)alamin and a transient adenosyl radical. In the case of the pyridoxal 5'-phosphate and cobalamin-dependent enzymes lysine 5,6-aminomutase (EC 5.4.3.3) and ornithine 4,5 aminomutase, it has been proposed that a large scale domain reorientation of the cobalamin-binding domain is linked to radical catalysis Coupled enzyme assay with (2R,4S)-2,4-diaminopentanoate dehydrogenase (DAPDH) from Clostridium difficile [Menon 2014]
Cofactors in Acetoanaerobium sticklandii: pyridoxal 5'-phosphate (required, Km: 0.00036 mM) [Somack 1973]; vitamin B12 (required) [Somack 1973]; 5'-deoxyadenosylcobalamin (Km value 0.00043) [Chen 2001]; pyridoxal 5'-phosphate (Km value 0.0015) [Chen 2001]; vitamin B12 [Chen 2004]; vitamin B6 [Chen 2004]; adenosylcobalamin (dependent on) [Wolthers 2008, Pang 2012, Makins 2014]; pyridoxal 5'-phosphate (dependent on) [Wolthers 2008]; adenosylcobalamin [Wolthers 2010]; pyridoxal 5'-phosphate [Wolthers 2010, Pang 2012, Menon 2014]; adenosylcobalamin (binding analysis with recombinant wild-type and mutant enzymes, overview) [Makins 2013]; adenosylcobalamin (paramagnetic Co2+ metal center of the cob(II)alamin cofactor) [Makins 2012]; pyridoxal 5'-phosphate (covalently bound via a Schiff base (imine) to Lys629) [Makins 2012]; 5'-deoxyadenosylcobalamin (shows ability to produce highly reactive 5'-deoxyadenosyl radical in enzymatic environments) [Maity 2014]; pyridoxal 5'-phosphate (stabilizes high-energy intermediates for performing challenging 1,2-amino rearrangements between adjacent carbons, binding site structure, overview) [Maity 2014]; adenosylcobalamin-dependent ornithine 4,5-aminomutase from Clostridium sticklandii utilizes pyridoxal 5'-phosphate to interconvert D-ornithine to 2,4-diaminopentanoate via a multistep mechanism that involves two hydrogen transfer steps [Makins 2014]; pyridoxal 5'-phosphate (required, important role of enzyme residue tyrosine 187, which lies planar to the pyridoxal 5'-phosphate pyridine ring. The substrate forms a covalent Schiff base linkage with the imine nitrogen of the pyridoxal 5'-phosphate cofactor. In particular, Tyr187 forms a Pi-stacking interaction with the pyridine ring of pyridoxal 5'-phosphate, the guanidinium side chain of Arg297 forms a salt bridge with the alpha-carboxylate group of the substrate, and residues His225, His182, Asn226, Glu81, and Ser162 provide additional hydrogen bonding interactions with the substrate and cofactor) [Makins 2014]; 5'-deoxyadenosylcobalamin [Makins 2017, Pang 2014, Menon 2014]; ornithine 4,5-aminomutase is a 5'-deoxyadenosylcobalamin and pyridoxal 5'-phosphate co-dependent radical enzyme. The conserved residues include S162 and N226, which form hydrogen bonds to the pyridine nitrogen and the phenolic group of pyridoxal 5'-phosphate, respectively. Other residues include Y187 and Y160, which flank the pyridine ring. The former aromatic side chain also forms a hydrogen bond to the pyridoxal 5'-phosphate phosphate, while the latter side chain forms a hydrogen bond to AdoCbl in a modelled closed conformation of the enzyme [Makins 2017]
Cofactors in Acetoanaerobium sticklandii: pyridoxal 5'-phosphate (the protonation state of the pyridoxal 5'-phosphate cofactor has less of a role in radical-mediated chemistry compared to electrostatic interactions between the substrate and protein. Binding structure analysis and comparison with lysien 5,6-aminomutase, EC 5.4.3.3) [Makins 2017]; pyridoxal 5'-phosphate (quantum mechanics/molecular mechanics (QM/MM) studies on the mechanism of action of cofactor pyridoxal 5'-phosphate in ornithine 4,5-aminomutase, overview) [Pang 2014]; ornithine 4,5-aminomutase is a 5'-deoxyadenosylcobalamin and pyridoxal 5'-phosphate co-dependent radical enzyme. Identification of a dynamic interface between the cobalamin and pyridoxal 5'-phosphate-binding domains, overview. Following ligand binding-induced cleavage of the Lys629-pyridoxal 5'-phosphate covalent bond, dynamic motion of the cobalamin-binding domain leads to conformational sampling of the available space. This supports radical catalysis through transient formation of a catalytically competent active state. Crucially, it appears that the formation of the state containing both a substrate/product radical and Co(II) does not restrict cobalamin domain motion [Menon 2014]
Metals and ions in Acetoanaerobium sticklandii: Co2+ (in the paramagnetic Co2+ metal center of the cob(II)alamin cofactor) [Makins 2012]
Activators (+) in Acetoanaerobium sticklandii: mercaptan (keeps essential labile sulfhydryl groups reduced and protects from oxygen) [Somack 1973]
Inhibitors (-) in Acetoanaerobium sticklandii: 2,4-Diaminopentanoic acid (product inhibition above 0.7 mM) [Somack 1973]; beta-Lys [Somack 1973]; DL-alpha-Lys [Somack 1973]; iodoacetate [Somack 1973]; KCl [Somack 1973]; L-alpha-Orn [Somack 1973]; NEM [Somack 1973]; PCMB [Somack 1973]; potassium phosphate [Somack 1973]; 2,4-diamino-n-butyric acid (competitive) [Chen 2004]; DL-2,4-diaminobutryic acid [Wolthers 2008]; 2,4-diaminobutyrate [Wolthers 2010, Makins 2017]; 2,4-diaminobutyric acid [Makins 2012]; DL-2,4-diaminobutyric acid (DAB, a competitive inhibitor) [Menon 2015]
Ki in Acetoanaerobium sticklandii: 0.096 mM for 2,4-diamino-n-butyric acid [Chen 2004]; 0.0046 mM for 2,4-diaminobutyric acid (recombinant wild-type, pH 8.5, 25°C) [Makins 2012]; 0.095 mM for 2,4-diaminobutyric acid (recombinant mutant H225A, pH 8.5, 25°C) [Makins 2012]; 0.098 mM for 2,4-diaminobutyric acid (recombinant mutant H225Q, pH 8.5, 25°C) [Makins 2012]; 0.0046 mM for 2,4-diaminobutyrate (pH 8.5, 25°C, recombinant wild-type enzyme) [Makins 2017]; 0.032 mM for 2,4-diaminobutyrate (pH 8.5, 25°C, recombinant mutant Y187F) [Makins 2017]; 0.1 mM for 2,4-diaminobutyrate (pH 8.5, 25°C, recombinant mutant N226D) [Makins 2017]; 0.27 mM for 2,4-diaminobutyrate (pH 8.5, 25°C, recombinant mutant S162A) [Makins 2017]; 2 mM for 2,4-diaminobutyrate (pH 8.5, 25°C, recombinant mutant Y160F) [Makins 2017]
KM in Acetoanaerobium sticklandii: 0.44 mM for D-Orn (coupled assay with C4 dehydrogenase) [Somack 1973]; 6.7 mM for D-Orn (radiochemical assay) [Somack 1973]; 0.045 mM for D-ornithine [Chen 2001]; pre-steady-state and stedy-state kinetics of wild-type and mutant enzymes [Makins 2013]; 0.03 mM for D-ornithine (recombinant His-tagged mutant E338A, pH 7.5, 30°C) [Makins 2013]; 0.043 mM for D-ornithine (recombinant His-tagged mutant E338D, pH 7.5, 30°C) [Makins 2013]; 0.061 mM for D-ornithine (recombinant His-tagged mutant E338Q, pH 7.5, 30°C) [Makins 2013]; 0.19 mM for D-ornithine (recombinant His-tagged wild-type enzyme, pH 7.5, 30°C) [Makins 2013]; Michaelis-Menten kinetics [Makins 2012]; 0.14 mM for D-ornithine (recombinant mutant H225A, pH 8.5, 25°C) [Makins 2012]; 0.19 mM for D-ornithine (recombinant wild-type, pH 8.5, 25°C) [Makins 2012]; 0.453 mM for D-ornithine (recombinant mutant H225Q, pH 8.5, 25°C) [Makins 2012]; 0.2 mM for D-ornithine (pH and temperature not specified in the publication) [Maity 2014]; kinetic isotope effects analysis using isotope-labeled DL-ornithine-3,3,4,4,5,5-d6 revealing a diminished Dkcat/Km of 2.5 relative to a Dkcat of 7.6, suggesting slow release of the substrate from the active site. Kinetic isotope effects are not observed on the he rate constant associated with Co-C bond homolysis as this step is likely gated by the formation of the external aldimine. Stopped-flow kinetics, and Michaelis-Menten steady-state kinetics [Makins 2014]; 0.068 mM for DL-Ornithine (pH 8.5, 20°C, recombinant beta-subunit mutant Y187A) [Makins 2014]; 0.162 mM for DL-Ornithine (pH 8.5, 20°C, recombinant beta-subunit mutant Y187F) [Makins 2014]; 0.567 mM for DL-Ornithine (pH 8.5, 20°C, recombinant wild-type enzyme) [Makins 2014]; 0.029 mM for D-ornithine (pH 8.5, 25°C, recombinant beta-subunit mutant S162A) [Makins 2017]; 0.031 mM for D-ornithine (pH 8.5, 25°C, recombinant beta-subunit mutant Y187F) [Makins 2017]; 0.043 mM for D-ornithine (pH 8.5, 25°C, recombinant wild-type enzyme) [Makins 2017]; 0.12 mM for D-ornithine (pH 8.5, 25°C, recombinant beta-subunit mutant N226D) [Makins 2017]; 0.14 mM for D-ornithine (pH 8.5, 25°C, recombinant beta-subunit mutant Y160F) [Makins 2017]; 0.78 mM for D-ornithine (pH 8.5, 25°C, recombinant beta-subunit mutant E81A) [Makins 2017]; 0.87 mM for D-ornithine (pH 8.5, 25°C, recombinant beta-subunit mutant E81Q) [Makins 2017]; 4.9 mM for D-ornithine (pH 8.5, 25°C, recombinant beta-subunit mutant R297K) [Makins 2017]
KM in Acetoanaerobium sticklandii: steady-state kinetics of wild-type enzyme and beta-subunit mutants, enzyme dynamics and C-Co bond homolysis in single-turnover stopped-flow kinetics [Menon 2015]; steady-state and pre-steady-state kinetics [Menon 2014]; 0.176 mM for D-ornithine (pH 8.5, 25°C, recombinant beta-subunit mutant E338A) [Menon 2014]; 0.185 mM for D-ornithine (pH 8.5, 25°C, recombinant beta-subunit mutant I424E) [Menon 2014]; 0.186 mM for D-ornithine (pH 8.5, 25°C, recombinant beta-subunit mutant C700S) [Menon 2014]; 0.189 mM for D-ornithine (pH 8.5, 25°C, recombinant wild-type enzyme) [Menon 2014]; 0.19 mM for D-ornithine (pH 8.5, 25°C, recombinant beta-subunit mutant G339W) [Menon 2014]; 0.193 mM for D-ornithine (pH 8.5, 25°C, recombinant beta-subunit mutant D627A) [Menon 2014]; 0.193 mM for D-ornithine (pH 8.5, 25°C, recombinant beta-subunit mutant P343W) [Menon 2014]
kcat in Acetoanaerobium sticklandii: 6.3 s-1 for D-ornithine [Chen 2001]; 0.032 s-1 for D-ornithine (recombinant His-tagged mutant E338D, pH 7.5, 30°C) [Makins 2013]; 2.9 s-1 for D-ornithine (recombinant His-tagged wild-type enzyme, pH 7.5, 30°C) [Makins 2013]; 4.3 s-1 for D-ornithine (recombinant His-tagged mutant E338Q, pH 7.5, 30°C) [Makins 2013]; 7.6 s-1 for D-ornithine (recombinant His-tagged mutant E338A, pH 7.5, 30°C) [Makins 2013]; 0.3 s-1 for D-ornithine (recombinant mutant H225A, pH 8.5, 25°C) [Makins 2012]; 1 s-1 for D-ornithine (recombinant mutant H225Q, pH 8.5, 25°C) [Makins 2012]; 2.9 s-1 for D-ornithine (recombinant wild-type, pH 8.5, 25°C) [Makins 2012]; 0.0023 s-1 for DL-Ornithine (pH 8.5, 20°C, recombinant beta-subunit mutant Y187A) [Makins 2014]; 0.115 s-1 for DL-Ornithine (pH 8.5, 20°C, recombinant beta-subunit mutant Y187F) [Makins 2014]; 2.9 s-1 for DL-Ornithine (pH 8.5, 20°C, recombinant wild-type enzyme) [Makins 2014]; 0.002 s-1 for D-ornithine (pH 8.5, 25°C, recombinant beta-subunit mutant E81D) [Makins 2017]; 0.013 s-1 for D-ornithine (pH 8.5, 25°C, recombinant beta-subunit mutant E81A) [Makins 2017]; 0.027 s-1 for D-ornithine (pH 8.5, 25°C, recombinant beta-subunit mutant Y160F) [Makins 2017]; 0.029 s-1 for D-ornithine (pH 8.5, 25°C, recombinant beta-subunit mutant E81Q) [Makins 2017]; 0.068 s-1 for D-ornithine (pH 8.5, 25°C, recombinant beta-subunit mutant R297K) [Makins 2017]; 0.12 s-1 for D-ornithine (pH 8.5, 25°C, recombinant beta-subunit mutant Y187F) [Makins 2017]; 0.37 s-1 for D-ornithine (pH 8.5, 25°C, recombinant beta-subunit mutant S162A) [Makins 2017]; 0.38 s-1 for D-ornithine (pH 8.5, 25°C, recombinant beta-subunit mutant N226D) [Makins 2017]; 8.2 s-1 for D-ornithine (pH 8.5, 25°C, recombinant wild-type enzyme) [Makins 2017]; 564 s-1 for D-ornithine (recombinant beta-subunit mutant E338A, pH 8.5, 25°C) [Menon 2015]; 608 s-1 for D-ornithine (recombinant beta-subunit mutant E338D, pH 8.5, 25°C) [Menon 2015]; 694 s-1 for D-ornithine (recombinant beta-subunit mutant E338Q, pH 8.5, 25°C) [Menon 2015]; 1072 s-1 for D-ornithine (recombinant wild-type enzyme, pH 8.5, 25°C) [Menon 2015]; 0.14 s-1 for D-ornithine (pH 8.5, 25°C, recombinant beta-subunit mutant P343W) [Menon 2014]; 0.2 s-1 for D-ornithine (pH 8.5, 25°C, recombinant beta-subunit mutant G339W) [Menon 2014]; 0.24 s-1 for D-ornithine (pH 8.5, 25°C, recombinant beta-subunit mutant E338A) [Menon 2014]; 0.76 s-1 for D-ornithine (pH 8.5, 25°C, recombinant beta-subunit mutant I424E) [Menon 2014]
kcat in Acetoanaerobium sticklandii: 2.88 s-1 for D-ornithine (pH 8.5, 25°C, recombinant beta-subunit mutant C700S) [Menon 2014]; 2.89 s-1 for D-ornithine (pH 8.5, 25°C, recombinant beta-subunit mutant D627A) [Menon 2014]; 2.97 s-1 for D-ornithine (pH 8.5, 25°C, recombinant wild-type enzyme) [Menon 2014]
kcat/KM in Acetoanaerobium sticklandii: 0.07 mM-1 s-1 for D-ornithine (recombinant His-tagged mutant E338Q, pH 7.5, 30°C) [Makins 2013]; 0.25 mM-1 s-1 for D-ornithine (recombinant His-tagged mutant E338A, pH 7.5, 30°C) [Makins 2013]; 0.75 mM-1 s-1 for D-ornithine (recombinant His-tagged mutant E338D, pH 7.5, 30°C) [Makins 2013]; 15.2 mM-1 s-1 for D-ornithine (recombinant His-tagged wild-type enzyme, pH 7.5, 30°C) [Makins 2013]; 2.2 mM-1 s-1 for D-ornithine (recombinant mutant H225A, pH 8.5, 25°C) [Makins 2012]; 2.2 mM-1 s-1 for D-ornithine (recombinant mutant H225Q, pH 8.5, 25°C) [Makins 2012]; 15.2 mM-1 s-1 for D-ornithine (recombinant wild-type, pH 8.5, 25°C) [Makins 2012]; 15.2 mM-1 s-1 for D-ornithine (pH and temperature not specified in the publication) [Maity 2014]; 0.034 mM-1 s-1 for DL-Ornithine (pH 8.5, 20°C, recombinant beta-subunit mutant Y187A) [Makins 2014]; 0.71 mM-1 s-1 for DL-Ornithine (pH 8.5, 20°C, recombinant beta-subunit mutant Y187F) [Makins 2014]; 5.11 mM-1 s-1 for DL-Ornithine (pH 8.5, 20°C, recombinant wild-type enzyme) [Makins 2014]; 0.014 mM-1 s-1 for D-ornithine (pH 8.5, 25°C, recombinant beta-subunit mutant R297K) [Makins 2017]; 0.016 mM-1 s-1 for D-ornithine (pH 8.5, 25°C, recombinant beta-subunit mutant E81A) [Makins 2017]; 0.19 mM-1 s-1 for D-ornithine (pH 8.5, 25°C, recombinant beta-subunit mutant Y160F) [Makins 2017]; 0.33 mM-1 s-1 for D-ornithine (pH 8.5, 25°C, recombinant beta-subunit mutant E81Q) [Makins 2017]; 3.2 mM-1 s-1 for D-ornithine (pH 8.5, 25°C, recombinant beta-subunit mutant N226D) [Makins 2017]; 3.9 mM-1 s-1 for D-ornithine (pH 8.5, 25°C, recombinant beta-subunit mutant Y187F) [Makins 2017]; 13 mM-1 s-1 for D-ornithine (pH 8.5, 25°C, recombinant beta-subunit mutant S162A) [Makins 2017]; 190 mM-1 s-1 for D-ornithine (pH 8.5, 25°C, recombinant wild-type enzyme) [Makins 2017]; 0.72 mM-1 s-1 for D-ornithine (pH 8.5, 25°C, recombinant beta-subunit mutant P343W) [Menon 2014]; 1.05 mM-1 s-1 for D-ornithine (pH 8.5, 25°C, recombinant beta-subunit mutant G339W) [Menon 2014]; 1.36 mM-1 s-1 for D-ornithine (pH 8.5, 25°C, recombinant beta-subunit mutant E338A) [Menon 2014]; 4.11 mM-1 s-1 for D-ornithine (pH 8.5, 25°C, recombinant beta-subunit mutant I424E) [Menon 2014]; 14.97 mM-1 s-1 for D-ornithine (pH 8.5, 25°C, recombinant beta-subunit mutant D627A) [Menon 2014]; 15.48 mM-1 s-1 for D-ornithine (pH 8.5, 25°C, recombinant beta-subunit mutant C700S) [Menon 2014]; 15.71 mM-1 s-1 for D-ornithine (pH 8.5, 25°C, recombinant wild-type enzyme) [Menon 2014]
Specific activity in Acetoanaerobium sticklandii: 4.38 µmol/min/mg [Somack 1973]
Function in Acetoanaerobium sticklandii: metabolism (catalyzes step 2 in the ornithine fermentation pathway) [Fonknechten 2009]; metabolism (the enzyme catalyzes the second step in the oxidative breakdown of the amino acid, converting D-ornithine to 2,4-diaminopentanoic acid) [Makins 2012]; evolution (the enzyme belongs to the class III dAdoCbl-dependent isomerase family) [Maity 2014]; modeling of the closed conformation of the enzyme, domain motions, overview [Maity 2014]; going from the open, catalytically inactive form to the closed, catalytically active form, the Rossmann domain of the enzyme effectively approaches the active site as a rigid body. It undergoes a combination of a about 52° rotation and a 14 A translation to bring AdoCbl, initially positioned about 25 A away, into the active site cavity. This process is coupled to repositioning of the Ado moiety of adenosylcobalamin from the eastern conformation to the northern conformation. Combined quantum mechanics and molecular mechanics calculations further indicate that in the open form, the protein environment does not impact significantly on the Co-C bond homolytic rupture, rendering it unusually stable, and thus catalytically inactive [Pang 2012]; important role in catalysis of enzyme residue tyrosine 187, which lies planar to the pyridoxal 5'-phosphate pyridine ring. The level of protein-substrate interactions in aminomutases not only influences substrate specificity, but also controls radical chemistry. Substrate molecular docking simulations [Makins 2014]; malfunction (conservative substitutions of the residues that form salt bridges to the alpha-carboxylate (R297) or the alpha-amine (E81) of D-ornithine results in a 300-600fold reduction in catalytic turnover and a more pronounced 1000 to 14000fold decrease in catalytic efficiency compared to wild-type. Mutating residues that solely interact with the pyridoxal 5'-phosphate cofactor leads to more modest decreases (10-60fold) in kcat and kcat/Km. All but one variant (S162A) elicite an increase in the kinetic isotope effect on kcat and kcat/Km with D,L-ornithine-3,3,4,4,5,5-d6 as the substrate, which indicates that hydrogen atom abstraction is more rate determining. The substitutions decrease the extent of CoeC bond homolysis, they do not affect the structural integrity of the active site) [Makins 2017]; ornithine 4,5-aminomutase (OAM) from Clostridium sticklandii is an adenosylcobalamin (AdoCbl) and pyridoxal 5'-phosphate (PLP)-dependent enzyme that catalyzes a 1,2-amino shift of the delta-amino group of Dornithine to form 2S,4R-diaminopentanoate, interconverting D-ornithine and 2S,4R-diaminopentanoate. The reaction occurs via a radical-based mechanism whereby a PLP-bound substrate radical undergoes intramolecular isomerization via an azacyclopropylcarbinyl radical intermediate. Analysis of the catalytic role of active site residues that form non-covalent interactions with PLP and/or substrate, D-ornithine, and kinetic analysis, overview. Residues that form salt bridges to the alpha-carboxylate (R297) or the alpha-amine (E81) of D-ornithine are most critical for the enzyme activity. The protonation state of the pyridoxal 5'-phosphate cofactor has less of a role in radical-mediated chemistry compared to electrostatic interactions between the substrate and protein. Active site of OAM (PDB ID 3KOZ) with bound substrate D-ornithine in the modelled closed conformation, overview [Makins 2017]
Function in Acetoanaerobium sticklandii: computational study on the experimentally elusive cyclisation step in the cofactor pyridoxal 5'-phosphate-dependent D-ornithine 4,5-aminomutase-catalysed reaction, quantum mechanics/molecular mechanics (QM/MM) studies on the mechanism of action of cofactor pyridoxal 5-phosphate in ornithine 4,5-aminomutase, modeling, overview. Calculations using both model systems and a combined QM/MM approach suggest that regulation of the cyclic radical intermediate is achieved through the synergy of the intrinsic catalytic power of cofactor pyridoxal 5'-phosphate and enzyme active site. The captodative effect of pyridoxal 5'-phosphate is balanced by an enzyme active site that controls the deprotonation of both the pyridine nitrogen atom (N1) and the Schiff-base nitrogen atom (N2). Electrostatic interactions between the terminal carboxylate and amino groups of the substrate and Arg297 and Glu81 impose substantial strain energy on the orientation of the cyclic intermediate to control its trajectory. In addition the strain energy, which appears to be sensitive to both the number of carbon atoms in the substrate/analogue and the position of the radical intermediates, may play a key role in controlling the transition of the enzyme from the closed to the open state [Pang 2014]; malfunction (substrate-induced C-Co bond homolysis is compromised in Glu388 variant forms of OAM, although photolysis of the C-Co bond is not affected by the identity of residue 338. Electrostatic interactions of Glu338 with the 5'-deoxyadenosyl group of B12 potentiate C-Co bond homolysis in closed conformations only. These conformations are unlocked by substrate binding. Conformational sampling of the mobile cobalamin-binding domain occurs in the Glu388 variants, but that, in adopting the closed conformation, C-Co bond homolysis is compromised. The population of the closed conformation has an associated lifetime. Each time the closed conformation is populated, there is a higher probability of bond homolysis in wild-type OAM relative to the variant forms because of the electrostatic interactions formed between Glu338 and the cobalamin cofactor that facilitate bond homolysis) [Menon 2015]; for the pyridoxal 5'-phosphate and cobalamin-dependent enzyme ornithine 4,5-aminomutase, large-scale re-orientation of the cobalamin-binding domain linked to C-Co bond breakage is proposed. In the model, substrate binding triggers dynamic sampling of the B12-binding Rossmann domain to achieve a catalytically competent closed conformational state. In closed conformations of the enzyme, Glu338 is thought to facilitate C-Co bond breakage by close association with the cobalamin adenosyl group. Large-scale motion is required to pre-organize the active site by enabling transient formation of closed conformations of OAM. In closed conformations, Glu338 interacts with the 5'-deoxyadenosyl group of cobalamin. This interaction is required to potentiate C-Co homolysis, and is a crucial component of the approximately 1012 rate enhancement achieved by cobalamin-dependent enzymes for C-Co bond homolysis. Three-dimensional enzyme structure and active site structure analysis, spectral analysis of substrate-bound wild-type and beta-subunit mutant enzymes, overview [Menon 2015]

References:
[Somack 1973] Somack, R.; Costilow, R.N. Purification and properties of a pyridoxal phosphate and coenzyme B12 dependent D-alpha-ornithine 5,4-aminomutase (1973), Biochemistry, 12, 2597-2604.
[Chen 2001] Chen, H.P.; Wu, S.H.; Lin, Y.L.; Chen, C.M.; Tsay, S.S. Cloning, sequencing, heterologous expression, purification, and characterization of adenosylcobalamin-dependent D-ornithine aminomutase from Clostridium sticklandii (2001), J. Biol. Chem., 276, 44744-44750.
[Chen 2004] Chen, H.P.; Hsui, F.C.; Lin, L.Y.; Ren, C.T.; Wu, S.H. Coexpression, purification and characterization of the E and S subunits of coenzyme B(12) and B(6) dependent Clostridium sticklandii D-ornithine aminomutase in Escherichia coli (2004), Eur. J. Biochem., 271, 4293-4297.
[Tseng 2007] Tseng, C.H.; Yang, C.H.; Lin, H.J.; Wu, C.; Chen, H.P. The S subunit of D-ornithine aminomutase from Clostridium sticklandii is responsible for the allosteric regulation in D-alpha-lysine aminomutase (2007), FEMS Microbiol. Lett., 274, 148-153.
[Wolthers 2008] Wolthers, K.R.; Rigby, S.E.; Scrutton, N.S. Mechanism of radical-based catalysis in the reaction catalyzed by adenosylcobalamin-dependent ornithine 4,5-aminomutase (2008), J. Biol. Chem., 283, 34615-34625.
[Fonknechten 2009] Fonknechten, N.; Perret, A.; Perchat, N.; Tricot, S.; Lechaplais, C.; Vallenet, D.; Vergne, C.; Zaparucha, A.; Le Paslier, D.; Weissenbach, J.; Salanoubat, M. A conserved gene cluster rules anaerobic oxidative degradation of L-ornithine (2009), J. Bacteriol., 191, 3162-3167.
[Wolthers 2010] Wolthers, K.R.; Levy, C.; Scrutton, N.S.; Leys, D. Large-scale domain dynamics and adenosylcobalamin reorientation orchestrate radical catalysis in ornithine 4,5-aminomutase (2010), J. Biol. Chem., 285, 13942-13950.
[Makins 2013] Makins, C.; Pickering, A.V.; Mariani, C.; Wolthers, K.R. Mutagenesis of a conserved glutamate reveals the contribution of electrostatic energy to adenosylcobalamin co-C bond homolysis in ornithine 4,5-aminomutase and methylmalonyl-CoA mutase (2013), Biochemistry, 52, 878-888.
[Makins 2012] Makins, C.; Miros, F.N.; Scrutton, N.S.; Wolthers, K.R. Role of histidine 225 in adenosylcobalamin-dependent ornithine 4,5-aminomutase (2012), Bioorg. Chem., 40, 39-47.
[Maity 2014] Maity, A.N.; Chen, Y.H.; Ke, S.C. Large-scale domain motions and pyridoxal-5-phosphate assisted radical catalysis in coenzyme B12-dependent aminomutases (2014), Int. J. Mol. Sci., 15, 3064-3087.
[Pang 2012] Pang, J.; Li, X.; Morokuma, K.; Scrutton, N.S.; Sutcliffe, M.J. Large-scale domain conformational change is coupled to the activation of the Co-C bond in the B12-dependent enzyme ornithine 4,5-aminomutase: a computational study (2012), J. Am. Chem. Soc., 134, 2367-2377.
[Makins 2014] Makins, C.; Whitelaw, D.A.; Mu, C.; Walsby, C.J.; Wolthers, K.R. Isotope effects for deuterium transfer and mutagenesis of Tyr187 provide insight into controlled radical chemistry in adenosylcobalamin-dependent ornithine 4,5-aminomutase (2014), Biochemistry, 53, 5432-5443 .
[Makins 2017] Makins, C.; Whitelaw, D.A.; McGregor, M.; Petit, A.; Mothersole, R.G.; Prosser, K.E.; Wolthers, K.R. Optimal electrostatic interactions between substrate and protein are essential for radical chemistry in ornithine 4,5-aminomutase (2017), Biochim. Biophys. Acta, 1865, 1077-1084 .
[Pang 2014] Pang, J.; Scrutton, N.S.; Sutcliffe, M.J. Quantum mechanics/molecular mechanics studies on the mechanism of action of cofactor pyridoxal 5-phosphate in ornithine 4,5-aminomutase (2014), Chemistry, 20, 11390-11401 .
[Menon 2015] Menon, B.R.; Menon, N.; Fisher, K.; Rigby, S.E.; Leys, D.; Scrutton, N.S. Glutamate 338 is an electrostatic facilitator of C-Co bond breakage in a dynamic/electrostatic model of catalysis by ornithine aminomutase (2015), FEBS J., 282, 1242-1255 .
[Menon 2014] Menon, B.R.; Fisher, K.; Rigby, S.E.; Scrutton, N.S.; Leys, D. A conformational sampling model for radical catalysis in pyridoxal phosphate- and cobalamin-dependent enzymes (2014), J. Biol. Chem., 289, 34161-34174 .